Pathway: 7,8-dihydroneopterin triphosphate biosynthesis
Organism: Streptococcus pneumoniae serotype 19F (strain G54)

Class: Cofactor biosynthesis

Sub-pathway: 7,8-dihydroneopterin triphosphate from GTP
Step 1 of 1: GTP cyclohydrolase 1, gene folE (SPG_0276), UniProt B5E6W5, EC 3.5.4.16
  GTP + H2O = 7,8-dihydroneopterin 3'-triphosphate + formate + H(+) [RHEA:17473]
  Evidence for the pathway: by sequence model
